A tailoring enzyme of natural product biosynthesis.

Organism: Streptomyces sp. BC16019
Cluster: bottromycin A2 (MIBiG BGC0000469)

Reaction 1: hydrolysis. Cleavage of N-terminal Met from a NH2-Met-Gly-Pro-Xn chain, exposing a N-terminal Gly.
  CSCC[C@H](NC(=O)[C@H](CS)NC(=O)[C@H](CC(=O)O)NC(=O)[C@H](Cc1ccccc1)NC(=O)[C@@H](NC(=O)[C@@H](NC(=O)[C@@H](NC(=O)[C@@H]1CCCN1C(=O)CNC(=O)[C@@H](N)CCSC)C(C)C)C(C)C)C(C)C)C(=O)O => CSCC[C@H](NC(=O)[C@H](CS)NC(=O)[C@H](CC(=O)O)NC(=O)[C@H](Cc1ccccc1)NC(=O)[C@@H](NC(=O)[C@@H](NC(=O)[C@@H](NC(=O)[C@@H]1CCCN1C(=O)CN)C(C)C)C(C)C)C(C)C)C(=O)O (Bottromycin A2-precursor peptide, first 10 AAs; cleaveage of first AA.) [intermediate]
  reaction SMARTS: [#6:1]-[#16:2]-[#6:3]-[#6:4]-[#6@H:5](-[#7H2:6])-[#6:7](=[O:8])-[#7:9]-[#6H2:10]-[#6:11](=[O:12])-[#7:13]-1-[#6:14]-[#6:15]-[#6:16]-[#6@H:17]-1-[#6:18]=[O:19]>>[#7H2:9]-[#6:10]-[#6:11](=[O:12])-[#7:13]-1-[#6:14]-[#6:15]-[#6:16]-[#6@H:17]-1-[#6:18]=[O:19]
  evidence: In vitro assay; doi:10.1002/cbic.201600406

References: doi:10.1039/d0np00097c, doi:10.1016/j.chembiol.2012.08.013, doi:10.1002/cbic.201600406

The enzyme is BotP, N-terminal methionine cleaving peptidase (bottromycin) from Streptomyces sp. BC16019. (MITE MITE0000048; uniprot K4MHW2, genpept AFV25490.1).